# Evolved beta-galactosidase subunit alpha (ebgA, b3076, UniProt P06864); also called Beta-gal, Lactase

Organism: Escherichia coli K-12 MG1655
EC: 3.2.1.23
Location: Cytoplasmic
General function: Involved in beta-galactosidase activity
Specific function: The wild-type enzyme is an ineffective lactase. Two classes of point mutations dramatically improve activity of the enzyme

## Reactions
Lactose + Water <=> D-Glucose + D-Galactose

## Metabolites
alpha-D-Glucose; alpha-Lactose; D-Galactose; D-Glucose; Water

## Gene Ontology
Component: beta-galactosidase complex; macromolecular complex; protein complex
Function: beta-galactosidase activity; binding; carbohydrate binding; catalytic activity; cation binding; galactosidase activity; hydrolase activity; hydrolase activity, acting on glycosyl bonds; hydrolase activity, hydrolyzing O-glycosyl compounds; ion binding
Process: carbohydrate metabolic process; metabolic process; primary metabolic process

## References
PMID 9278503, PMID 1540130, PMID 6411710, PMID 2515108, PMID 16738553, PMID 16397293, PMID 3939707